Histidine metabolism in Levilactobacillus brevis
Subsystem of Ankrah2021 - Genome scale metabolic model of Drosophila gut microbe Lactobacillus brevis (BioModels MODEL2002040005), a genome-scale metabolic model of Levilactobacillus brevis. It holds 3 reactions and 2 genes.

1. ALDD8x, EC 1.2.1.3
   D-Glyceraldehyde + H2O + Nicotinamide adenine dinucleotide → (R)-Glycerate + 2 H+ + Nicotinamide adenine dinucleotide - reduced  (cytoplasm)
   Genes: LbDm2_2069

2. Histidine decarboxylase, EC 4.1.1.22
   H+ + L-Histidine → CO2 + Histamine  (cytoplasm)
   Genes: non-geneassociatedreaction

3. HISTA, EC 2.6.1.38
   2-Oxoglutarate + L-Histidine ⇌ L-Glutamate + Imidazole pyruvate  (cytoplasm)
   Genes: non-geneassociatedreaction